Curated chemical-gene interactions, Comparative Toxicogenomics Database
Organism: Homo sapiens

The compound affects the localization of protein:
- BAX (PMID 29017059)

The compound binds to protein:
- BAX (PMID 29017059)

Interactions in context:
- the compound inhibits the reaction [Cystathionine inhibits the reaction [Homocysteine affects the localization of BAX protein]] (PMID 31885769)
- the compound inhibits the reaction [Cystathionine inhibits the reaction [Homocysteine results in increased cleavage of CASP3 protein]] (PMID 31885769)
- the compound inhibits the reaction [Cystathionine inhibits the reaction [Homocysteine results in increased activity of CASP9 protein]] (PMID 31885769)

Effects on cell and tissue processes:
- the compound results in increased apoptotic process, in Blood, Tumor Cells, Cultured (PMID 29017059)
- the compound results in increased apoptotic process, in Blood, Cell Line, Tumor (PMID 29017059)
- BAX protein affects the reaction [the compound results in decreased cellular metabolic process], in Blood, Cell Line, Tumor (PMID 29017059)
- BCL2L1 protein inhibits the reaction [the compound results in decreased cellular metabolic process], in Blood, Cell Line, Tumor (PMID 29017059)
- BCL2 protein inhibits the reaction [the compound results in decreased cellular metabolic process], in Blood, Cell Line, Tumor (PMID 29017059)
- the compound results in decreased cellular metabolic process, in HL-60 Cells (PMID 29017059)
- the compound results in decreased cellular metabolic process, in U937 Cells (PMID 29017059)
- the compound results in decreased cellular metabolic process, in THP-1 Cells (PMID 29017059)
- the compound results in decreased cellular metabolic process, in Blood, Cell Line, Tumor (PMID 29017059)
- MCL1 protein inhibits the reaction [the compound results in decreased cellular metabolic process], in Blood, Cell Line, Tumor (PMID 29017059)
- venetoclax promotes the reaction [the compound results in decreased cellular metabolic process], in Blood, Cell Line, Tumor (PMID 29017059)
- the compound results in increased cysteine-type peptidase activity, in Blood, Cell Line, Tumor (PMID 29017059)
- the compound results in increased cysteine-type peptidase activity, in HL-60 Cells (PMID 29017059)
- the compound results in increased cysteine-type peptidase activity, in U937 Cells (PMID 29017059)
- the compound results in increased cysteine-type peptidase activity, in THP-1 Cells (PMID 29017059)
- BAK1 protein promotes the reaction [[the compound affects the localization of BAX protein] which results in decreased membrane organization], in Membranes (PMID 29017059)
- [the compound affects the localization of BAX protein] which results in decreased membrane organization, in Membranes (PMID 29017059)
- the compound affects regulation of mitochondrial membrane potential, in Blood, Cell Line, Tumor (PMID 29017059)
- the compound affects regulation of mitochondrial membrane potential, in Blood, Cell Line, Tumor, Mitochondria (PMID 29017059)
- [the compound affects the localization of BAX protein] which results in increased release of cytochrome c from mitochondria, in Blood, Cell Line, Tumor (PMID 29017059)
- [the compound co-treated with BAX protein] results in increased release of cytochrome c from mitochondria, in Mitochondria (PMID 29017059)

Compound: BTSA1 compound (MeSH C000624319)
